Left side:
- leukotriene B4 [leukotriene B4(1−)]: CHEBI:57461; formula C20H31O4, charge -1; SMILES CCCCC/C=C\C[C@@H](O)/C=C/C=C/C=C\[C@@H](O)CCCC(=O)[O-]
- reduced [NADPH--hemoprotein reductase]: GENERIC:11964; reactive part FMNH2 (CHEBI:57618)
- O2 [dioxygen]: CHEBI:15379; formula O2, charge 0; SMILES O=O
Right side:
- 18-hydroxy-leukotriene B4 [18-hydroxyleukotriene B4(1−)]: CHEBI:137391; formula C20H31O5, charge -1; SMILES CCC(O)CC/C=C\C[C@@H](O)/C=C/C=C/C=C\[C@@H](O)CCCC(=O)[O-]
- oxidized [NADPH--hemoprotein reductase]: GENERIC:11965; reactive part FMN (CHEBI:58210)
- H2O [water]: CHEBI:15377; formula H2O, charge 0; SMILES O
- H(+) [hydron]: CHEBI:15378; formula H, charge 1; SMILES [H+]
Reaction SMILES (left to right): CCCCC/C=C\C[C@@H](O)/C=C/C=C/C=C\[C@@H](O)CCCC(=O)[O-].CC1=C(C)C=C2C(=C1)NC1=C(NC(=O)NC1=O)N2C[C@H](O)[C@H](O)[C@H](O)COP(=O)([O-])[O-].O=O>>CCC(O)CC/C=C\C[C@@H](O)/C=C/C=C/C=C\[C@@H](O)CCCC(=O)[O-].CC1=C(C)C=C2C(=C1)/N=C1/C(=O)[N-]C(=O)N=C1N2C[C@H](O)[C@H](O)[C@H](O)COP(=O)([O-])[O-].[H]O[H].[H+]
Status: approved, chemically balanced.

Enzymes curated in Swiss-Prot (2 proteins, 2 organisms):
- Mus musculus (Mouse): Cyp4f3, Cytochrome P450 4F3 (Q99N16; physiological direction left-to-right; experimental; PMID:16380383, PMID:24632148)
- Rattus norvegicus (Rat): Cyp4f3, Cytochrome P450 4F3 (Q3MID2; physiological direction left-to-right; by similarity)

Literature: PMID:16380383, PMID:24632148

These participants make up RHEA:53440: leukotriene B4 + reduced [NADPH--hemoprotein reductase] + O2 = 18-hydroxy-leukotriene B4 + oxidized [NADPH--hemoprotein reductase] + H2O + H(+)
